Relations of Homo sapiens androsterone in HumanCyc, through Pathway Commons
These relations were computed from reaction records, so a cited paper may support only one of the underlying steps.

androsterone is used to produce 5alpha-androstane-3,17-dione [PMID 7650035, 14643063]; adenosine 3',5'-bismonophosphate(4-); androsterone sulfate(1-).
androsterone reacts with 3'-phosphonato-5'-adenylyl sulfate(4-).